Regulon: YrkD regulon
Organism: Anoxybacillus flavithermus WK1
Source: RegPrecise 3
Regulator type: Transcription factor
Regulation mode: repressor
Size: 19 genes in 9 operons
Method: comparative genomics reconstruction; positions are relative to the first gene's start codon
Biological process: Multidrug resistance
Regulator family: CsoR
Regulator locus tag: Aflv_1433
Regulog: YrkD - Bacillales

Regulated operons:
- yrkD. Site: ATACTGATAAGGGTAT at -28 (score 5.2). Genes: yrkD (Aflv_1433): Transcriptional regulator, RcnR family.
- Aflv_1299-Aflv_1300. Site: TTACACGTACTTGTAT at -32 (score 4.6). Genes: Aflv_1299: CoA-disulfide reductase (EC 1.8.1.14) / Rhodanese domain protein; Aflv_1300: Rhodanese-like domain protein.
- Aflv_1298. Site: ATACCTATTAGGGTAT at -40 (score 5.3). Genes: Aflv_1298: Rhodanese-like domain protein.
- Aflv_1540. Site: ATACACATATGGGTAT at -16 (score 5.7). Genes: Aflv_1540: Rhodanese-like domain protein.
- grx. Site: ATACGTATAGGGGTAT at -50 (score 5.3). Genes: grx (Aflv_2343): Predicted glutaredoxin.
- hmt2-Aflv_0283-Aflv_0284-Aflv_0285-yvqC-yrkJ. Site: AATCCCCTATGGGTAT at -93 (score 4.5). Genes: hmt2 (Aflv_0282): Sulfide-quinone reductase; Aflv_0283: Hypothetical protein; Aflv_0284: Rhodanese-like domain protein / Zn-dependent hydroxyacylglutathione hydrolase; Aflv_0285: Two component sensor histidine kinase; yvqC (Aflv_0286): Two component transcriptional regulator, LuxR family; yrkJ (Aflv_0287): Predicted permease.
- Aflv_2282. Site: ATACCCATATACGTAT at -31 (score 5.4). Genes: Aflv_2282: Rhodanese-like domain protein.
- Aflv_2348-yrkF-Aflv_2346-yrkI-yrkJ. Sites: ATACTCATAGAGGTAA at -68 (score 5); ATACCCTTATGAGTAT at -22 (score 5.5). Genes: Aflv_2348: Rhodanese-like domain protein; yrkF (Aflv_2347): Rhodanese-like domain protein; Aflv_2346: NADH dehydrogenase (EC 1.6.99.3); yrkI (Aflv_2345): Rhodanese-like domain protein; yrkJ (Aflv_2344): Predicted permease.
- yrkH. Site: ATACCCTATAAGGTAT at -36 (score 4.9). Genes: yrkH (Aflv_2342): Zn-dependent hydroxyacylglutathione hydrolase / Rhodanese-like domain protein.
